Curated chemical-gene interactions, Comparative Toxicogenomics Database
Organism: Anopheles albimanus

Interactions in context:
- the compound inhibits the reaction [Dexamethasone results in decreased expression of CEC3 mRNA] (PMID 18412259)

Compound: Arachidonic Acid (MeSH D016718)
